Organism: Homo sapiens

Regulation collected from pathway and interaction resources:
PHF12 (PHD finger protein 12) activates [this gene product] [SIGNOR; PMID 11390640]
Binding partners, no direction known: PRDM1 [HPRD, SPIKE; PMID 9887105, 16713569]; TLE1 [HINT, HPRD, Lit-BM-17, SPIKE; PMID 33961781, 9874198, 16189514]

Intercellular roles and location: ecm, extracellular, intracellular, transmembrane

Target: TLE2
Identifier: Q04725
Protein name: Transducin-like enhancer protein 2